A Model for Circadian Rhythms in Drosophila Incorporating the Formation of a Complex between the PER and TIM Proteins (CellML model, repository biosimulations/biosimulations-physiome)

Publication: PMID 9486845

This is an import for the model "leloup_1998a_1.1model.cellml". It is used to define a reoccuring structure within the model and may be used for multiple equations in the model. This file is known to run only in OpenCell in conjunction with the base file.

Component interface
  values: Y_0 = Y_0init nanomolar
  d(Y_0)/dtime = k_s * M - V_1 * Y_0 / (K_1 + Y_0) + V_2 * Y_1 / (K_2 + Y_1) - k_d * Y_0